CAR2 (SGD:S000004430)
GO-CAM causal activity model. Organism: Saccharomyces cerevisiae S288C.

Annotated activities:
- CAR2 has L-ornithine transaminase activity [mutant phenotype: PMID 3036506]
- CAR2 acts in L-arginine catabolic process [mutant phenotype: PMID 3036506]
Other statements:
- CAR2 (located in cytoplasm) [high throughput direct assay: PMID 11914276]
- CAR2 (located in cytoplasm) [high throughput direct assay: PMID 14562095]
- CAR2 (located in cytosol) [direct assay: PMID 205532]
- CAR2 (located in nucleus) [high throughput direct assay: PMID 14562095]